L-arginine degradation VI (arginase 2 pathway)

Organisms with evidence: Saccharomyces cerevisiae, Synechocystis sp. PCC 6803
Source: MetaCyc

Reactions in order:
1. H2O + L-arginine <=> urea + L-ornithine (EC 3.5.3.1; ARGINASE-RXN)
   enzyme: arginase [Solanum lycopersicum], encoded by ARG2 (Q5UNS1), ARG1 (Q5UNS2)
   enzyme: arginase, gene not recorded; cofactors: Mn2+; inhibited by L-ornithine (competitive)
   enzyme: arginase [Saccharomyces cerevisiae], encoded by CAR1 (YPL111W); cofactors: Zn2+, Mn2+
   enzyme: arginase [Homo sapiens], encoded by ARG2 (P78540); cofactors: Mn2+; inhibited by L-citrulline (noncompetitive), L-norvaline (noncompetitive), L-valine (noncompetitive), L-isoleucine (noncompetitive), L-proline (noncompetitive), L-leucine (competitive), boric acid (noncompetitive); located in mitochondrion
   enzyme: arginase [Agrobacterium tumefaciens], encoded by arcA (Atu6018); activated by Mn2+ (allosteric), L-arginine; inhibited by L-ornithine (competitive), agmatine, putrescine
   enzyme: arginase [Homo sapiens], encoded by ARG1 (P05089); activated by L-ornithine (allosteric), Mn2+ (allosteric); inhibited by L-lysine (competitive), D-octopine (noncompetitive), L-canavanine (noncompetitive), L-arginino-succinate (noncompetitive), L-homoarginine (competitive); located in cytoplasm
   enzyme: arginase [Arabidopsis thaliana], encoded by arginase (At4g08900)
   enzyme: arginase [Bacillus subtilis], encoded by rocF
2. L-ornithine + 2-oxoglutarate <=> L-glutamate + L-glutamate-5-semialdehyde (EC 2.6.1.13; ORNITHINE-GLU-AMINOTRANSFERASE-RXN)
   enzyme: ornithine aminotransferase [Homo sapiens], encoded by OAT (P04181); cofactors: pyridoxal 5'-phosphate; located in mitochondrial lumen
   enzyme: ornithine aminotransferase [Pseudomonas aeruginosa], encoded by aruC (PA0895); inhibited by N2-acetyl-L-Lysine (competitive), cadaverine, N-acetyl-L-ornithine (competitive), putrescine, L-2,4-diaminobutanoate
   enzyme: ornithine δ-aminotransferase [Pinus sylvestris], encoded by δOAT (Q1RPP3)
   enzyme: ornithine-δ-aminotransferase [Arabidopsis thaliana], encoded by δ-OAT (At5g46180); located in mitochondrion
   enzyme: ornithine aminotransferase [Saccharomyces cerevisiae], encoded by CAR2 (YLR438W); located in cytosol
   enzyme: Ornithine--oxo-glutarate aminotransferase [Bacillus subtilis], encoded by rocD
   enzyme: Ornithine--oxo-glutarate aminotransferase [Vigna aconitifolia], encoded by OAT
3. L-glutamate-5-semialdehyde <=> H+ + H2O + (S)-1-pyrroline-5-carboxylate (SPONTPRO-RXN; spontaneous)
4. (S)-1-pyrroline-5-carboxylate + NAD(P)H + 2 H+ => L-proline + NAD(P)+ (EC 1.5.1.2; PYRROLINECARBREDUCT-RXN)
   enzyme: pyrroline-5-carboxylate reductase [Homo sapiens], encoded by PYCR1 (P32322); inhibited by NADP+ (competitive)
   enzyme: pyrroline-5-carboxylate reductase [Saccharomyces cerevisiae], encoded by PRO3 (YER023W)
   enzyme: PCA reductase [[Clostridium] sticklandii], encoded by proC (O87725)
   enzyme: pyrroline-5-carboxylate reductase [Hordeum vulgare], encoded by PROC1 (F2E7Q2)
   enzyme: pyrroline-5-carboxylate reductase [Escherichia coli], encoded by proC (b0386); inhibited by NADP+ (competitive), L-proline (competitive), p-chloromercuribenzoate; located in cytosol
   enzyme: pyrroline-5-carboxylate reductase, gene not recorded

Genes (16): ARG2, CAR1, arcA, ARG1, arginase, rocF, OAT, aruC, δOAT, δ-OAT, CAR2, rocD, PYCR1, PRO3, proC, PROC1

Identifier: ARG-PRO-PWY
Pathway class: L-arginine Degradation
Linked pathways: L-proline -> L-proline degradation I
Expected taxonomic range: Viridiplantae; Cyanobacteriota; Fungi
Key reactions: arginase; pyrroline-5-carboxylate reductase
References: PMID 6997271, 7009582, 8759304, 14263163, 10648527

Summary:
General Background

Arginase-mediated L-arginine degradation is widely distributed in the biosphere and is found in all primary kingdoms [PMID 8759304]. The first step in this process, catalyzed by the enzyme arginase, is the hydrolysis of L-arginine to form L-ornithine and urea.

There are many variations of the arginase pathway, since the fate of the products of the arginase reaction may be different in different organisms. Variants of arginase-based L-arginine-degradation pathways include L-arginine degradation I (arginase pathway), L-arginine degradation VI (arginase 2 pathway), and L-arginine degradation VII (arginase 3 pathway).

About This Pathway

The preferred nitrogen sources of Saccharomyces cerevisiae are ammonia, L-asparagine, and L-glutamine. However, if these sources are not available, Saccharomyces cerevisiae is able to utilize arginine as its sole nitrogen source.

Earlier work has established that Saccharomyces cerevisiae converts L-arginine via L-ornithine to L-glutamate-5-semialdehyde, which undergoes a spontaneous cyclization reaction, forming (S)-1-pyrroline-5-carboxylate (P5C). This sequence of reactions is identical to the "classical" arginase pathway (see L-arginine degradation I (arginase pathway)) [PMID 14263163]. However, while in the "classical" pathway P5C is coverted to L-glutamate, it was shown that in Saccharomyces cerevisiae it is converted to L-proline by the enzyme P5C reductase [PMID 6997271]. The L-proline that is formed is then catabolized to L-glutamate by the normal L-proline degradation pathway (see L-proline degradation).

Since P5C is also an intermediate in the L-proline degradation pathway, it occurs twice in the path from L-arginine to L-glutamate. Thus P5C can be converted to either L-glutamate (by the enzyme Δ1-pyrroline-5-carboxylate dehydrogenase) or to L-proline by P5C reductase [PMID 6997271]. Futile cycling between L-proline and P5C is prevented by subcellular compartmentalization - while Δ1-pyrroline-5-carboxylate dehydrogenase is a mitochondrial enzyme, P5C reductase is located in the cytoplasm [PMID 7009582].

The first two enzyme in this pathway, arginase and ornithine aminotransferase, are inducible by L-arginine. pyrroline-5-carboxylate reductase is constitutive, and the last two enzymes ( proline dehydrogenase and Δ1-pyrroline-5-carboxylate dehydrogenase) are inducible by L-proline.

There has also been a report that the cyanobacterium Synechocystis sp. PCC 6803 utilizes the same pathway, catabolizing L-arginine into L-proline, which is eventually converted to L-glutamate [PMID 10648527]. The authors suggest that the bacteria utilize this pathway as part of the process of conversion of the cyanobacterial storage compound cyanophycin (multi-L-arginyl-poly-L-aspartate) into L-glutamine, a preferred nitrogen source.
